Comparison of energy barriers for Heck-type and ADC pathways when Au­(III) is replaced with Pd­(II), starting from the Pd π-complex 13
Gold Is Not
Palladium: Linear Selectivity in Gold-Catalyzed
Heck-Type Arylation via an Allylic Deprotonation–Coupling (ADC)
Mechanism. Kaveh Farshadfar, et al. Inorg Chem. 2025 Oct 29;64(44). PMC12606697, F4

(a) Comparison of energy barriers for Heck-type and ADC pathways when Au­(III) is replaced with Pd­(II), starting from the Pd π-complex 13. (b) Energy reference structure used in these calculations. (c) Benchmark DFT calculations confirming that the ADC pathway is disfavored for the Pd­(II) system, consistent with a return to classical Heck-type reactivity. The relative free energies are given in kcal/mol
